A KEGG ortholog group

[Pathways]
* Virion - Ebolavirus, Lyssavirus and Morbillivirus (map03265)
* Measles (map05162)

[Networks]
* Measles virus (MV) (nt06169)
* TLR signaling (nt06517)
* RLR signaling (nt06519)
* MV V to RIG-I-IRF7/3 signaling pathway (N00685)
* MV V/C to RIG-I-IRF7/3 signaling pathway (N00687)
* MV V/P/C to RIG-I-NFKB signaling pathway (N00689)
* MV V to TLR7/9-IRF7 signaling pathway (N00691)
* MV V/P to IFN signaling pathway (N00693)
* MV V/P/C to IFN signaling pathway (N00694)
* MV V to p73-mediated transcription (N00695)

Name of this ortholog: measles non-structural protein V
KEGG ortholog K22281
Symbol: V

[References]
* Takeuchi K et al. Comparative nucleotide sequence analyses of the entire genomes of B95a cell-isolated and vero cell-isolated measles viruses from the same patient. Virus Genes 20:253-7 (2000) doi:10.1023/A:1008196729676
